Enzyme: pepsin A
EC 3.4.23.1
Class: Hydrolases > Acting on peptide bonds (peptidases) > Aspartic endopeptidases
Also called: pepsin; lactated pepsin; pepsin fortior; fundus-pepsin; elixir lactate of pepsin; P I; lactated pepsin elixir; P II; pepsin R; pepsin D

[Reaction]
Preferential cleavage: hydrophobic, preferably aromatic, residues in P1 and P1' positions. Cleaves Phe1!Val, Gln4!His, Glu13!Ala, Ala14!Leu, Leu15!Tyr, Tyr16!Leu, Gly23!Phe, Phe24!Phe and Phe25!Tyr bonds in the B chain of insulin

[Comment]
The predominant endopeptidase in the gastric juice of vertebrates, formed from pepsinogen A by limited proteolysis. Human pepsin A occurs in five molecular forms. Pig pepsin D [1,2] is unphosphorylated pepsin A. Type example of peptidase family A1.

[Orthologs]
pepsin A (PGA, K06002): human 124906959, 128966586, PGA5, PGA3, PGA4

[History]
EC 3.4.23.1 created 1961 as EC 3.4.4.1, transferred 1972 to EC 3.4.23.1, modified 1986, modified 1989

[References]
Lee D and Ryle AP. Pepsinogen D. A fourth proteolytic zymogen from pig gastric mucosa. Biochem J 104:735-41 (1967) PMID:4167464
Lee D and Ryle AP. Pepsin D. A minor component of commercial pepsin preparations. Biochem J 104:742-8 (1967) PMID:4860638
Foltmann B. Gastric proteinases--structure, function, evolution and mechanism of action. Essays Biochem 17:52-84 (1981) PMID:6795036
James MN and Sielecki AR. Molecular structure of an aspartic proteinase zymogen, porcine pepsinogen, at 1.8 A resolution. Nature 319:33-8 (1986) PMID:3941737
Fruton JS. Aspartyl proteinases. In: Neuberger A, Brocklehurst K (eds). New Comprehensive Biochemistry: Hydrolytic Enzymes. Vol. 16. Amsterdam: Elsevier; 1987. p. 1-38.
Tang J and Wong RN. Evolution in the structure and function of aspartic proteases. J Cell Biochem 33:53-63 (1987) PMID:3546346
Pohl J and Dunn BM. Secondary enzyme-substrate interactions: kinetic evidence for ionic interactions between substrate side chains and the pepsin active site. Biochemistry 27:4827-34 (1988) PMID:3139029
